Human brain evolution: harnessing the genomics (r)evolution to link genes, cognition, and behavior
Human brain evolution: harnessing the genomics (r)evolution to link genes, cognition, and behavior. Genevieve Konopka, et al. Neuron. ;68(2):231-244. PMC2993319, F1

Measures of positive selection are typically calculated by dividing the number of non-synonymous changes (depicted in red) by the number of synonymous changes (depicted in blue); a value greater than one is used as evidence for positive selection. Screening genomes for genes under positive selection is one important step; however, other measures such as links to behavior and expression need to be incorporated. Furthermore, a gene does not have to have undergone positive selection to be a disease-susceptibility gene. Other changes in evolution such as timing or location of expression could make a gene or signaling pathway vulnerable in disease.
